# ykoK regulon

Organism: Serratia proteamaculans 568
Source: RegPrecise 3
Regulator type: RNA regulatory element
Size: 1 genes in 1 operons
Method: comparative genomics reconstruction; positions are relative to the first gene's start codon

Regulated operons:
- mgtE. Element: TGCAGTATCTCGTTT... at -250 (score 137.4). Genes: mgtE (Spro_2531): Magnesium transporter.

Biological process: Magnesium homeostasis
Effector: Magnesium ion, (Mg2+)
Regulator family: RF00380
Regulog: ykoK - Enterobacteriales
